Type: metabolite

Targets:
- TA1 receptor [Taar1] (agonist; pKi 6.4; mouse; PMID 19892733)
- TA1 receptor [Taar1] (agonist, full agonist; pEC50 6.9-7.2; rat; PMID 17218486, 11723224, 19892733)
- TA1 receptor [TAAR1] (agonist, full agonist; pEC50 5.8-6.7; human; PMID 11459929, 18524885, 17038507, 19892733, 19725810, 22073124)
- TA1 receptor [Taar1] (agonist, full agonist; pEC50 6.2-7.1; mouse; PMID 17218486, 17212650, 19892733, 19725810)
- TA1 receptor [Taar1] (agonist, full agonist; pKi 7.2; rat; PMID 19892733)

Ligand: tyramine